A KEGG ortholog group

This ortholog is ethanolamine utilization protein EutN.
KEGG ortholog K04028
Symbol: eutN

Genes in model organisms
- Escherichia coli K-12 MG1655: eutN
